Organism: Mus musculus

Components:
1. Chmp6 (Charged multivesicular body protein 6, UniProt P0C0A3)
2. Chmp2b (Charged multivesicular body protein 2b, UniProt Q8BJF9)
3. Chmp7 (Charged multivesicular body protein 7, UniProt Q8R1T1)
4. Chmp1a (Charged multivesicular body protein 1a, UniProt Q921W0)
5. Chmp1b (Charged multivesicular body protein 1B1, UniProt Q99LU0)
6. Chmp3 (Charged multivesicular body protein 3, UniProt Q9CQ10)
7. Chmp4c (Charged multivesicular body protein 4c, UniProt Q9D7F7)
8. Chmp5 (Charged multivesicular body protein 5, UniProt Q9D7S9)
9. Chmp4b (Charged multivesicular body protein 4b, UniProt Q9D8B3)
10. Chmp2a (Charged multivesicular body protein 2a, UniProt Q9DB34)

Evidence: biological system reconstruction evidence based on inference from background scientific knowledge used in manual assertion (ECO:0005547)
References: PMID 26775243, PMID 25150593, PMID 24034610, PMID 24456136

Complex: ESCRT-III complex, variant Chmp1b1
Complex Portal accession: CPX-332
Also called: ESCRT3 complex; ESCRT III complex; Endosomal sorting complex required for transport-III complex

The ESCRT machinery has been implicated in membrane scission steps, transforming a single, continuous bilayer into two distinct bilayers, either from within the neck of a vesicle budding away from the cytoplasm or from within a membrane tubule, while segregating cargo throughout the process. Membrane fission processes include: a) the sorting of multivesicular bodies (MVB) in the endocytic pathway; cargoes destined for inclusion into the MVB pathway are covalently modified with ubiquitin, recognized by ubiquitin-binding domains in the early ESCRTs (ESCRT-0, -I, and -II) and sequestered into endosomal microdomains that bud into the endosome as intralumenal vesicles aided by ESCRT-III, b) downregulation of cell-surface receptors, c) repair of plasma membrane wounds, d) abscission of the cellular bridge during cytokineses, d) nuclear envelope sealing by annular fusion and e) budding of virions from the plasma membrane. The ESCRT machinery seems to play an indirect role in the proper functioning of cellular polarity and migration, the miRNA machinery and gene expression regulation. ESCRT-0 recruits ESCRT-I which engages ESCRT-II to nucleate ESCRT-III polymerization. VPS4A/B complex, also known as ESCRT-IV, disassembles ESCRT-III to recycle its subunits. The ESCRT-III complex facilitates changes in membrane architecture by oligomerizing to form spiral, filament-like tubules, accumulation of which is associated with membrane constriction and fission. Disassembly of ESCRT-III by VPS4A/B may be a required step for fission. CHMP1A, CHMP1B and CHMP5 are sometimes regarded as ESCRT-III accessory proteins rather than full complex members, suggesting that multiple variants with different core components and/or associated auxiliary factors may exist within the same cell and be active in different processes.

Properties: Monomers of ESCRT-III components take on a closed, self-inhibitory conformation. They are soluble owning to their N-terminal basic and C-terminal acidic regions that form tightly packed, helical hairpins. Structural studies suggest all ESCRT-III subunits are likely to adopt the 4-helix bundle configuration, with a fifth helix connected by a highly flexible linker. Subunits CHMP3 and CHMP6 facilitate anchorage of ESCRT-III to the membrane via the interaction of CHMP3 with phosphatidylinositol phosphate, releasing the conformational inhibition and allowing the complex to assemble into higher-order structures.

Gene Ontology: ubiquitin-dependent protein catabolic process via the multivesicular body sorting pathway (GO:0043162); multivesicular body sorting pathway (GO:0071985); membrane fission (GO:0090148); autophagosome maturation (GO:0097352); vesicle fusion with vacuole (GO:0051469); viral budding from plasma membrane (GO:0046761); multivesicular body membrane (GO:0032585); midbody (GO:0030496); nuclear envelope reassembly (GO:0031468); kinetochore microtubule (GO:0005828); phosphatidylinositol phosphate binding (GO:1901981); autophagosome membrane (GO:0000421); plasma membrane (GO:0005886); kinetochore (GO:0000776); nuclear pore (GO:0005643); midbody abscission (GO:0061952); nucleus organization (GO:0006997); amphisome membrane (GO:1904930); lysosomal membrane (GO:0005765); late endosome to lysosome transport (GO:1902774); autophagy (GO:0006914); mitotic metaphase plate congression (GO:0007080); regulation of mitotic spindle assembly (GO:1901673); viral budding via host ESCRT complex (GO:0039702); plasma membrane repair (GO:0001778); multivesicular body assembly (GO:0036258); multivesicular body-lysosome fusion (GO:0061763)